A drug

## Properties
- Formula: C21H19BrN4O2. C6H6O3S
- Exact mass: 596.0729
- Mol weight: 597.48

## Efficacy
- Anesthetic (intravenous), Sedative

## Pathways of the targets
- Neuroactive ligand-receptor interaction (hsa04080)
- GABAergic synapse (hsa04727)

## Interactions
- Drug interaction

## Class
- Neuropsychiatric agent
- DG01567  GABA-A receptor agonist

This drug is Remimazolam besylate (USAN).
KEGG drug D10194
Also called: Remimazolam besilate (JAN); Anerem (TN); Byfavo (TN)

## Classification
- Anatomical Therapeutic Chemical (ATC) classification > N NERVOUS SYSTEM > N05 PSYCHOLEPTICS > N05C HYPNOTICS AND SEDATIVES > N05CD Benzodiazepine derivatives > N05CD14 Remimazolam
- Therapeutic category of drugs in Japan > 1  Agents affecting nervous system and sensory organs > 11  Agents affecting central nervous system > 111  General anesthetics > 1119  Others
- Drug groups > Neuropsychiatric agent > DG01567  GABA-A receptor agonist > DG03105  Remimazolam
- Target-based classification of drugs > Ion channels > Ligand-gated ion channels > GABA (ionotropic) > GABR
- New drug approvals in the USA [br08319.html] > New molecular entities and new therapeutic biological products
- New drug approvals in Japan [br08318.html] > Drugs with new active ingredients
- New drug approvals in the USA, Europe and Japan [br08328.html] > Approval dates by FDA, EMA and PMDA

## Comment
- Benzodiazepines
- Induction and maintenance of procedural sedation in adults
- Therapeutic category: 1119
- ATC code: N05CD14
- Chemical structure group: DG03105
- Product (DG03105): D10194<JP/US>

## Cross-references
- CAS: 1001415-66-2
- PubChem: 135626912
- LigandBox: D10194
